Pathway figure: The top one Kyoto Encyclopedia of Genes and Genomes (KEGG) pathway enrichment analysis of miR-146a-5p, hsa05200: Pathways in cancer
Paper: Effect of miR-146a-5p on tumor growth in NSCLC using chick chorioallantoic membrane assay and bioinformatics investigation. Wen-Ting Huang, et al. Mol Med Rep. 2017 Dec;16(6):8781-8792. PMC5779957, F8
Candidate Homo sapiens genes, from OCR of the figure and alias matching: LPA, CRK, TH
